Target family: NinaC subfamily
Class: enzyme

Members:
myosin IIIA: MYO3A (myosin IIIA)
myosin IIIB: MYO3B (myosin IIIB)